Fungal cell wall biosynthetic pathway eventually  leading to the formation of chitin
Molecular docking of glucosamine-6-phosphate synthase in Rhizopus oryzae. Kamalika Banerjee, et al. Bioinformation. 2011;7(6):285-290. PMC3280496, F1

Fungal cell wall biosynthetic pathway eventually leading to the formation of chitin. Glucosamine-6-phosphate synthase [EC 2.6.1.16] is the drug target selected in R. oryzae which forms chitin, a major component of fungal cell wall. (Source: KEGG)

Possible Homo sapiens genes, matched automatically to the figure's text: ZBTB22, GEN1
